N/A, Neurodegeneration leads to impaired, Learning and memory
Key event relationship 3075, AOP-Wiki
Upstream event: N/A, Neurodegeneration
Downstream event: impaired, Learning and memory

Part of:
- Neuron defect induced early behavioral change (AOP 471)